DNA-specific endonuclease I (endA, PA2749)

Organism: Pseudomonas aeruginosa PAO1
Location: Extracellular
General function: DNA metabolic process
Specific function: deoxyribonuclease activity, nuclease activity

Reactions:
Water => 5-phosphooligonucleotides + 5-phosphodinucleotides

Gene Ontology:
Function: deoxyribonuclease activity; nuclease activity
Process: DNA metabolic process